Caption: Abbreviated biosynthetic pathways of representative 16-membered ring macrolides. Reactions catalyzed by P450/ferredoxin combinations described in this study are highlighted in red. A, tylosin (tyl) biosynthetic pathway in S. fradiae. B, mycinamicin (myc) biosynthetic pathway in Micromonospora griseorubida. C, chalcomycin (chm) biosynthetic pathway in S. bikiniensis.
Paper: Exploring the molecular basis for substrate specificity in homologous macrolide biosynthetic cytochromes P450. Matthew D. DeMars, et al. J Biol Chem. 2019 Nov 1;294(44):15947-15961. PMC6827315, S1
Pathway figure: Abbreviated biosynthetic pathways of representative 16-membered ring macrolides
